Left side:
- hexacosanoyl-CoA [hexacosanoyl-CoA(4−)]: CHEBI:64868; formula C47H82N7O17P3S, charge -4; SMILES CCCCCCCCCCCCCCCCCCCCCCCCCC(=O)SCCNC(=O)CCNC(=O)[C@H](O)C(C)(C)COP(=O)([O-])OP(=O)([O-])OC[C@H]1O[C@@H](n2cnc3c(N)ncnc32)[C@H](O)[C@@H]1OP(=O)([O-])[O-]
- acetyl-CoA [acetyl-CoA(4−)]: CHEBI:57288; formula C23H34N7O17P3S, charge -4; SMILES CC(=O)SCCNC(=O)CCNC(=O)[C@H](O)C(C)(C)COP(=O)([O-])OP(=O)([O-])OC[C@H]1O[C@@H](n2cnc3c(N)ncnc32)[C@H](O)[C@@H]1OP(=O)([O-])[O-]
Right side:
- 3-oxooctacosanyol-CoA [3-oxo-octacosanoyl-CoA(4−)]: CHEBI:73976; formula C49H84N7O18P3S, charge -4; SMILES CCCCCCCCCCCCCCCCCCCCCCCCCC(=O)CC(=O)SCCNC(=O)CCNC(=O)[C@H](O)C(C)(C)COP(=O)([O-])OP(=O)([O-])OC[C@H]1O[C@@H](n2cnc3c(N)ncnc32)[C@H](O)[C@@H]1OP(=O)([O-])[O-]
- CoA [coenzyme A(4−)]: CHEBI:57287; formula C21H32N7O16P3S, charge -4; SMILES CC(C)(COP(=O)([O-])OP(=O)([O-])OC[C@H]1O[C@@H](n2cnc3c(N)ncnc32)[C@H](O)[C@@H]1OP(=O)([O-])[O-])[C@@H](O)C(=O)NCCC(=O)NCCS
Reaction SMILES (left to right): CCCCCCCCCCCCCCCCCCCCCCCCCC(=O)SCCNC(=O)CCNC(=O)[C@H](O)C(C)(C)COP(=O)([O-])OP(=O)([O-])OC[C@H]1O[C@@H](N2C=NC3=C2N=CN=C3N)[C@H](O)[C@@H]1OP(=O)([O-])[O-].CC(=O)SCCNC(=O)CCNC(=O)[C@H](O)C(C)(C)COP(=O)([O-])OP(=O)([O-])OC[C@H]1O[C@@H](N2C=NC3=C2N=CN=C3N)[C@H](O)[C@@H]1OP(=O)([O-])[O-]>>CCCCCCCCCCCCCCCCCCCCCCCCCC(=O)CC(=O)SCCNC(=O)CCNC(=O)[C@H](O)C(C)(C)COP(=O)([O-])OP(=O)([O-])OC[C@H]1O[C@@H](N2C=NC3=C2N=CN=C3N)[C@H](O)[C@@H]1OP(=O)([O-])[O-].CC(C)(COP(=O)([O-])OP(=O)([O-])OC[C@H]1O[C@@H](N2C=NC3=C2N=CN=C3N)[C@H](O)[C@@H]1OP(=O)([O-])[O-])[C@@H](O)C(=O)NCCC(=O)NCCS
Status: preliminary, chemically balanced.

Enzymes curated in Swiss-Prot (5 proteins, 3 organisms):
- Homo sapiens (Human): ACAA1, 3-ketoacyl-CoA thiolase, peroxisomal (P09110; physiological direction right-to-left; curator inference; PMID:11734571)
- Mus musculus (Mouse): Acaa1b, 3-ketoacyl-CoA thiolase B, peroxisomal (Q8VCH0; physiological direction right-to-left; by similarity); Acaa1a, 3-ketoacyl-CoA thiolase A, peroxisomal (Q921H8; physiological direction right-to-left; by similarity)
- Rattus norvegicus (Rat): Acaa1b, 3-ketoacyl-CoA thiolase B, peroxisomal (P07871; physiological direction right-to-left; by similarity); Acaa1a, 3-ketoacyl-CoA thiolase A, peroxisomal (P21775; physiological direction right-to-left; by similarity)

Literature: PMID:35951481

These participants make up RHEA:85331: hexacosanoyl-CoA + acetyl-CoA = 3-oxooctacosanyol-CoA + CoA
Comment: Inferred from experimental evidence in parent RHEA:21564.
Specific form of: a very long-chain fatty acyl-CoA + acetyl-CoA = a very-long-chain 3-oxoacyl-CoA + CoA (RHEA:78895)
